Possible Homo sapiens genes, matched automatically to the figure's text: IRF6, MYD88, IRAK1, IRAK4, TRAF6, IRAK2, IRAK3, TRAM1, TICAM2, TMED7-TICAM2, TRIM69, TICAM1, UQCRFS1, RIPK1, RALBP1, KRR1, MAP3K7, NR2C2, TAB2, TAB3, TRAF3, CHUK, IKBKB, IKBKE, TBK1, NFKB1, MAPK8, MAPK9, MAPK10, CRK, MAPK14, MAPK1, AIMP2, GRAP2, AHSA1, POLDIP2, MAPK11, MAPK12, MAPK13, IRF3, CREB1, CREB3, CREB5, CREB3L1, CREB3L2, CREB3L3, CREB3L4, CREM, ATF1, ATF2, FOS, FOSB, JUN, JUNB, JUND, FOSL1, FOSL2, IRF7

Caption: Pathogen-associated molecular patterns (e.g. LPS, Flagellin, bacterial peptidoglycan) bind to their specific TLR and mediate downstream effects, signaling through MyD88 and subsequently inducing proinflammatory cytokines. TLR3 and sometime TLR4 can also signal through TRIF upon binding to their ligand within the endosome, inducing proinflammatory cytokines and type I interferons to protect further cells from infection. In addition TLR7, 8 and 9 can also bind their ligand in the endosome and induce type I interferons. To help regulate these signaling pathways, molecules such as IRAK-M are present to inhibit MyD88 signaling and prevent or down-regulate the level of inflammation.NLR signaling is believed to induce an additive response to the TLR signaling pathway. Similarly to the TLR signaling pathway, bacterial pathogen-associated molecular patterns can enter the cell and activate the cytosolic NLR signaling molecules such as NOD1/2, NLRP3 and NLRC4 (IPAF). These NLR molecules require the formation of inflammasomes (multi-subunit proteins interacting) in order to mediate their effects. While these pathways promote proinflammatory cytokines mediated through NF-KB, they also induce the activation of caspase 1, which in turn cleaves pro-IL1beta and pro-IL18 into their activated forms.
Paper: The importance of the Non Obese Diabetic (NOD) mouse model in autoimmune diabetes. James A Pearson, et al. J Autoimmun. ;66:76-88. PMC4765310, F2a
Pathway figure: Importance of the Non Obese Diabetic (NOD) mouse model in autoimmune diabetes
